PSD2 (SGD:S000003402)
GO-CAM causal activity model. Organism: Saccharomyces cerevisiae S288C.

Annotated activities:
- PSD2 acts in phosphatidylcholine biosynthetic process [direct assay: PMID 6427211]
- PSD2 has phosphatidylserine decarboxylase activity [genetic interaction: PMID 14660568]
Other statements:
- PSD2 (located in endosome) [direct assay: PMID 20016005]